MNXR191117: Gulonolactone endoplasmic reticular transport

Reaction: L-gulono-1,4-lactone (MNXM1105120) [side 1] = L-gulono-1,4-lactone (MNXM1105120) [side 2]
Mass and charge balanced. Transport between compartments.
Compounds:
- L-gulono-1,4-lactone (MNXM1105120; chebi:17587), C6H10O6, charge 0, SMILES O=C1O[C@H]([C@@H](O)CO)[C@H](O)[C@@H]1O

The same reaction in each source database:
- BiGG GULLACter (Gulonolactone endoplasmic reticular transport): L-Gulono-1,4-lactone [endoplasmic reticulum] = L-Gulono-1,4-lactone [cytosol]
- VMH GULLACter: L-gulono-1,4-lactone [cytosol] => L-gulono-1,4-lactone [endoplasmic reticulum]
